Possible Homo sapiens genes, matched automatically to the figure's text: C1R, C1S, C2, C3, ITIH4, C5

Caption: Overview of the complement system and the proteins quantified. The complement system is a crucial component of innate immunity, facilitating the clearance of pathogens and damaged cells via three activation pathways: the Classical Pathway, the Lectin Pathway, and the Alternative Pathway. Proteins highlighted in bold black (MBL, CL-LK, Ficolin-1, Ficolin-2, Ficolin-3, MAp44, ITIH4, C3dg) are those that have been quantified for this project. A flat-headed arrow indicates inhibition. PAMPs: Pathogen-Associated Molecular Patterns, DAMPs: Damage-Associated Molecular Patterns; MBL: Mannose-Binding Lectin; CL-LK: Collectin Liver-Kidney; MASPs: MBL-Associated Serine Proteases; fB: Factor B; fD: Factor D; Ba and Bb: Fragments of Factor B; MAC (C5b–C9): Membrane Attack Complex; MAp44: Mannan-binding lectin-associated protein of 44 kDa; ITIH4: Inter-alpha-trypsin inhibitor heavy chain 4
Paper: Increased levels of ficolin-1 and of C3dg are independently associated with high risk of infection in patients with chronic kidney disease: a prospective cohort study. Solbjørg Sagedal, et al. Front Immunol. 2025;16(NA). PMC12521454, F1
Pathway figure: Complement system and the proteins quantified
